Caption: A simplified metabolic pathway, showing the activation of capecitabine to 5 FU and its subsequent fates
Paper: Analysis of capecitabine metabolites in conjunction with digital autoradiography in a murine model of pancreatic cancer suggests extensive drug penetration through the tumor. James Russell, et al. Pharmacol Res Perspect. 2022 Apr;10(2):e00898. PMC8902142, F1
Pathway figure: Analysis of capecitabine metabolites in conjunction with digital autoradiography in a murine model of pancreatic cancer suggests extensive drug penetration through the tumor
